A compound

## Properties
- Formula: C27H42O4
- Exact mass: 430.3083
- Mol weight: 430.62

## Classification
- Lipids > ST  Sterol lipids > ST01 Sterols > ST0108 Spirostanols and derivatives
- Phytochemical compounds > Terpenoids > Steroids > Spirostan

The compound described above: Ruscogenin
KEGG compound C08909
Also called: (1beta,3beta,25R)-Spirost-5-ene-1,3-diol

## Comment
- Same as: D08498

## Cross-references
- CAS: 472-11-7
- PubChem: 11101
- ChEBI: 8913
- LIPIDMAPS: LMST01080038
- KNApSAcK: C00003587
- 3DMET: B02515
- NIKKAJI: J5.950A
